G alpha s GDP-GTP exchange signaling ( GPCR signaling (G alpha q) )
Source: INOH, through Pathway Commons. Organism: Homo sapiens.
Genes (35): ADORA1, ADORA2A, ADORA2B, AGTR1, AGTR2, CXCR1, CXCR2, DRD1, DRD2, DRD3, DRD4, DRD5, FZD1, FZD10, FZD2, FZD3, FZD4, FZD5, FZD6, FZD7, FZD8, FZD9, GNAQ, GNB3, GNB5, GNGT2, GRM1, GRM2, GRM3, GRM4, GRM5, GRM6, GRM7, GRM8, SMO
The pairs below are inferred automatically from reactions and complexes. Any citations are for those, not for the pair itself. Where INOH names a whole class, such as kinases, every member is listed, tested or not.

Relations between its molecules:
- Found in complexes with one another: ADORA1, GNAQ, GNB3, GNGT2 [PMID 14734786].
- Found in complexes with one another: ADORA2A, GNAQ, GNB5, GNGT2 [PMID 14734786].
- Found in complexes with one another: ADORA2B, GNAQ, GNB3, GNGT2 [PMID 14734786].
- Found in complexes with one another: AGTR1, GNAQ, GNB3, GNGT2 [PMID 14734786].
- Found in complexes with one another: AGTR2, GNAQ, GNB3, GNGT2 [PMID 14734786].
- Found in complexes with one another: CXCR1, GNAQ, GNB3, GNGT2 [PMID 14734786].
- Found in complexes with one another: CXCR2, GNAQ, GNB3, GNGT2 [PMID 14734786].
- Found in complexes with one another: DRD1, GNAQ, GNB3, GNGT2 [PMID 14734786].
- Found in complexes with one another: DRD2, GNAQ, GNB3, GNGT2 [PMID 14734786].
- Found in complexes with one another: DRD3, GNAQ, GNB3, GNGT2 [PMID 14734786].
- Found in complexes with one another: DRD4, GNAQ, GNB3, GNGT2 [PMID 14734786].
- Found in complexes with one another: DRD5, GNAQ, GNB3, GNGT2 [PMID 14734786].
- Found in complexes with one another: FZD1, GNAQ, GNB3, GNGT2 [PMID 14734786].
- Found in complexes with one another: FZD10, GNAQ, GNB3, GNGT2 [PMID 14734786].
- Found in complexes with one another: FZD2, GNAQ, GNB3, GNGT2 [PMID 14734786].
- Found in complexes with one another: FZD3, GNAQ, GNB3, GNGT2 [PMID 14734786].
- Found in complexes with one another: FZD4, GNAQ, GNB3, GNGT2 [PMID 14734786].
- Found in complexes with one another: FZD5, GNAQ, GNB3, GNGT2 [PMID 14734786].
- Found in complexes with one another: FZD6, GNAQ, GNB3, GNGT2 [PMID 14734786].
- Found in complexes with one another: FZD7, GNAQ, GNB3, GNGT2 [PMID 14734786].
- Found in complexes with one another: FZD8, GNAQ, GNB3, GNGT2 [PMID 14734786].
- Found in complexes with one another: FZD9, GNAQ, GNB3, GNGT2 [PMID 14734786].
- Found in complexes with one another: GNAQ, GNB3, GNGT2, GRM1 [PMID 11672421, 14734786].
- Found in complexes with one another: GNAQ, GNB3, GNGT2, GRM2 [PMID 14734786].
- Found in complexes with one another: GNAQ, GNB3, GNGT2, GRM3 [PMID 14734786].
- Found in complexes with one another: GNAQ, GNB3, GNGT2, GRM4 [PMID 14734786].
- Found in complexes with one another: GNAQ, GNB3, GNGT2, GRM5 [PMID 11672421, 14734786].
- Found in complexes with one another: GNAQ, GNB3, GNGT2, GRM6 [PMID 14734786].
- Found in complexes with one another: GNAQ, GNB3, GNGT2, GRM7 [PMID 14734786].
- Found in complexes with one another: GNAQ, GNB3, GNGT2, GRM8 [PMID 14734786].
- Found in complexes with one another: GNAQ, GNB3, GNGT2, SMO [PMID 14734786].
- Found in complexes with one another: ADORA2A, GNB3 [PMID 14734786].
- Found in complexes with one another: ADORA1, GNB5 [PMID 14734786].
- Found in complexes with one another: ADORA2B, GNB5 [PMID 14734786].
- Found in complexes with one another: AGTR1, GNB5 [PMID 14734786].
- Found in complexes with one another: AGTR2, GNB5 [PMID 14734786].
- Found in complexes with one another: CXCR1, GNB5 [PMID 14734786].
- Found in complexes with one another: CXCR2, GNB5 [PMID 14734786].
- Found in complexes with one another: DRD1, GNB5 [PMID 14734786].
- Found in complexes with one another: DRD2, GNB5 [PMID 14734786].
- Found in complexes with one another: DRD3, GNB5 [PMID 14734786].
- Found in complexes with one another: DRD4, GNB5 [PMID 14734786].
- Found in complexes with one another: DRD5, GNB5 [PMID 14734786].
- Found in complexes with one another: FZD1, GNB5 [PMID 14734786].
- Found in complexes with one another: FZD10, GNB5 [PMID 14734786].
- Found in complexes with one another: FZD2, GNB5 [PMID 14734786].
- Found in complexes with one another: FZD3, GNB5 [PMID 14734786].
- Found in complexes with one another: FZD4, GNB5 [PMID 14734786].
- Found in complexes with one another: FZD5, GNB5 [PMID 14734786].
- Found in complexes with one another: FZD6, GNB5 [PMID 14734786].
- Found in complexes with one another: FZD7, GNB5 [PMID 14734786].
- Found in complexes with one another: FZD8, GNB5 [PMID 14734786].
- Found in complexes with one another: FZD9, GNB5 [PMID 14734786].
- Found in complexes with one another: GNB5, GRM1 [PMID 11672421, 14734786].
- Found in complexes with one another: GNB5, GRM2 [PMID 14734786].
- Found in complexes with one another: GNB5, GRM3 [PMID 14734786].
- Found in complexes with one another: GNB5, GRM4 [PMID 14734786].
- Found in complexes with one another: GNB5, GRM5 [PMID 11672421, 14734786].
- Found in complexes with one another: GNB5, GRM6 [PMID 14734786].
- Found in complexes with one another: GNB5, GRM7 [PMID 14734786].
- Found in complexes with one another: GNB5, GRM8 [PMID 14734786].
- Found in complexes with one another: GNB5, SMO [PMID 14734786].